MYT1 (protein kinase, membrane associated tyrosine/threonine 1)
Homo sapiens, iPTMnet

Substrates (phosphorylation sites) (1):
- CDK1 (cyclin dependent kinase 1): T14 (HPRD); PMID 18452278, 18669648, 18691976, 19413330, 19415658, 19651622, 19901323, 20068230, 20068231, 9001210, 9268380
